CDKN1B: innate immunity interactions
Curated in InnateDB. Organism: Homo sapiens.

- CDKN1B and CKS1B physically associate with PIN1 (physical association). anti tag coimmunoprecipitation, epithelial cell, embryonic kidney cell line, PMID 19584057
- PIN1 physically associates with CDKN1B (physical association). pull down, epithelial cell, embryonic kidney cell line, PMID 19584057